Organism: Laribacter hongkongensis (strain HLHK9)

Member: Elongation factor P, gene efp (LHK_00710), UniProt C1DD68
  Location: Cytoplasm
  Function: Involved in peptide bond synthesis. Stimulates efficient translation and peptide-bond synthesis on native or reconstituted 70S ribosomes in vitro. Probably functions indirectly by altering the affinity of the ribosome for aminoacyl-tRNA, thus increasing their reactivity as acceptors for peptidyl transferase.
  Evidence for the pathway: by sequence model

Pathway: polypeptide chain elongation (protein biosynthesis) in Laribacter hongkongensis (strain HLHK9).
